foxR regulon
Pseudomonas aeruginosa PAO1, Abasy Atlas

Regulator gene: PA2467, anti-sigma factor FoxR

Repressed targets (1):
- foxI (PA2468), ECF sigma factor FoxI: strong evidence
